IHF regulon
Vibrio cholerae O395, CollecTF

Regulator gene: A5F1W7

Activated targets (1):
- VC0395_A0353: site AATCATTTGAATT at NC_009457.1:380946-380958, Beta-gal reporter assay, DNAse footprinting, EMSA, PMID 18456804; site CATCTGTCAATTG at NC_009457.1:381071-381083, Beta-gal reporter assay, DNAse footprinting, EMSA, PMID 18456804
